HisR regulon
Ruminococcus lactaris ATCC 29176, RegPrecise 3

Biological process: Histidine biosynthesis
Effector: Histidine
Regulator family: TrpR
Regulator locus tag: RUMLAC_00772
Regulog: HisR - Clostridia-3
Regulator type: Transcription factor
Regulation mode: repressor
Size: 9 genes in 3 operons
Method: comparative genomics reconstruction; positions are relative to the first gene's start codon

Regulated operons:
Operon hisR
  Site: AAATTTAGTGTGCTAAAATG at -59 (score 5.6)
  hisR (RUMLAC_00772): Predicted histidine repressor, TrpR family
Operon hisX-hisY-hisZ
  Site: GACTTTACCATGGTGCAGTG at -70 (score 4.6)
  hisX (RUMLAC_01337): Histidine ABC transporter, histidine-binding protein (TC 3.A.1)
  hisY (RUMLAC_01338): Histidine ABC transporter, permease protein
  hisZ (RUMLAC_01339): Histidine ABC transporter, ATP-binding protein
Operon hisZ-hisG-hisD-hisB-hisIE
  Site: CGTATTAGCAGACTAAAGTG at -40 (score 4.9)
  hisZ (RUMLAC_00416): ATP phosphoribosyltransferase regulatory subunit (EC 2.4.2.17)
  hisG (RUMLAC_00417): ATP phosphoribosyltransferase catalytic subunit (EC 2.4.2.17)
  hisD (RUMLAC_00418): Histidinol dehydrogenase (EC 1.1.1.23)
  hisB (RUMLAC_00419): Imidazoleglycerol-phosphate dehydratase (EC 4.2.1.19)
  hisIE (RUMLAC_00420): Phosphoribosyl-AMP cyclohydrolase (EC 3.5.4.19) / Phosphoribosyl-ATP pyrophosphatase (EC 3.6.1.31)
